Metabolic reconstruction of “Ca
Genomic and Transcriptomic Evidence Supports Methane Metabolism in Archaeoglobi. Yi-Fan Liu, et al. mSystems. 2020 Mar-Apr;5(2):e00651-19. PMC7380581, F5

Metabolic reconstruction of “Ca. Methanomixophus.” The genes used to construct this metabolic network are listed in . Pathways for methanogenesis are depicted in blue, pathways for anaerobic methane oxidation coupled with sulfate reduction are depicted in red, and other pathways are depicted in black. The sulfate reduction pathway was found only in “Ca. Methanomixophus dualitatem,” whereas other pathways were found to be conserved in all “Ca. Methanomixophus” MAGs. FPKM values are represented as red bars close to the gene names, and an average FPKM value representing the transcribed genes was used for enzymes comprising multiple subunits. Complexes without proteomic evidence are depicted with dashed lines. (See legend for definitions of abbreviations.)
